STAT3 (signal transducer and activator of transcription 3) (part 1 of 2)
Homo sapiens, CollecTRI

Content: signed transcription factor to target gene interactions collected from curated and text-mined resources

Activated targets (392):
- OSM: ExTRI, TRRUST; PMID 10391682, 16909117, 19404962, 8559663, 8918689
- PRDM1: ExTRI, GEREDB, NTNU curated, TRRUST; PMID 12953803, 1702555, 18354204, 20064451
- TRIM63: ExTRI (sign from the factor's usual mode); PMID 9795374
- HSPA1A: SIGNOR; PMID 19754877
- BST2: ExTRI, NTNU curated (sign from the factor's usual mode); PMID 23702480
- IKBKE: ExTRI, NTNU curated, TRRUST; PMID 22330135
- AGT: ExTRI, NTNU curated; PMID 10856262, 11923478, 16285960, 16949687
- POLR2H (RNA polymerase II, I and III subunit H): Pavlidis2021; PMID 22108192
- MAPK9: ExTRI (sign from the factor's usual mode); PMID 20871632
- CCND2: ExTRI, NTNU curated, TRRUST (sign from the factor's usual mode); PMID 12147685, 24287565
- SPI1: GEREDB (sign from the factor's usual mode); PMID 11889125
- FOXO1: ExTRI, NTNU curated; PMID 21730069
- MCL1: ExTRI, NTNU curated, TFactS, TRRUST; PMID 11160159, 15184887, 15469392, 15805299, 16048438, 16317687, 16432172, 17880940, 17951530, 18790750, 19523441, 19595668 and 3 more
- LONP1: TFactS; PMID 15528381
- NOTCH3: GEREDB (sign from the factor's usual mode); PMID 18974155
- NME1 (NME/NM23 nucleoside diphosphate kinase 1): ExTRI, NTNU curated, TRRUST; PMID 23583378
- CXCL12: CytReg; PMID 25453873, 28072604
- IL10 (interleukin 10): CytReg, DoRothEA-A, ExTRI, GOA, NTNU curated, SIGNOR, TRRUST; PMID 10903771, 12817009, 12857749, 15034082, 15972681, 16606674, 17404037, 18403020, 18765795, 18848473, 19124156, 21041726 and 9 more
- FOXO3: ExTRI, NTNU curated; PMID 21730069
- VIP: DoRothEA-A, TFactS; PMID 11259431, 7595475, 7713908, 9642274
- MICB: Pavlidis2021 (sign from the factor's usual mode); PMID 21257710
- INS: ExTRI, NTNU curated; PMID 16306356
- FOXM1: Pavlidis2021; PMID 23110199
- ADM: Pavlidis2021; PMID 25246098
- NOX4: TRRUST (sign from the factor's usual mode); PMID 19834108
- CCL1: GEREDB; PMID 18981157
- EZH2: ExTRI, NTNU curated (sign from the factor's usual mode); PMID 23424038
- HAMP: ExTRI, NTNU curated, SIGNOR, TFactS, TRRUST; PMID 16835372, 16946298, 18671304, 21289291, 23703590
- COPS5: ExTRI, NTNU curated, Pavlidis2021, TRRUST; PMID 21689417
- PTGER4: TFactS; PMID 16293640
- CFLAR (CASP8 and FADD like apoptosis regulator): TRRUST (sign from the factor's usual mode); PMID 18222423
- SLC18A3: GEREDB; PMID 17928813
- TNFRSF1B: ExTRI, NTNU curated; PMID 21994466
- STAT1: DoRothEA-A, ExTRI, NTNU curated, SIGNOR, TRRUST; PMID 22693070
- ARG1: ExTRI, NTNU curated (sign from the factor's usual mode); PMID 23454751
- FN1: GEREDB (sign from the factor's usual mode); PMID 19640900
- HMOX1: GEREDB, TRRUST; PMID 19129475, 20568122
- RELA: ExTRI (sign from the factor's usual mode); PMID 20813833
- IRF1: DoRothEA-A, ExTRI, NTNU curated, TFactS, TRRUST; PMID 10068671, 21723864, 8168491, 8647845, 9325164
- BCL2L1: ExTRI, NTNU curated, TFactS, TRRUST; PMID 11369651, 11850821, 15184887, 15469392, 15805299, 16384639, 16651438, 16912181, 17880940, 18222423, 18544087, 18790750 and 7 more
- KLF11 (KLF transcription factor 11): DoRothEA-A, GEREDB, HTRI, TRRUST; PMID 18505768
- CD274: DoRothEA-A, ExTRI, HTRI, NTNU curated, SIGNOR; PMID 19088198, 21268011, 27141364
- ADAMTS13: NTNU curated; PMID 22865915
- CCND1: ExTRI, NTNU curated, SIGNOR, TFactS, TRRUST; PMID 11114718, 12147685, 15469392, 15994929, 16384639, 16510571, 16651438, 16912181, 17344214, 17761947, 17997399, 18177723 and 18 more
- FGL1: TRRUST (sign from the factor's usual mode); PMID 19304666
- IFI16: TFactS; PMID 16293640
- SOCS1: ExTRI, NTNU curated, TRRUST; PMID 10809230, 14630083, 16432158, 18843197, 20003295, 20357037
- APOA4: GEREDB; PMID 17363460
- ARID5A: ExTRI, NTNU curated; PMID 24782182
- CCN1: TRRUST (sign from the factor's usual mode); PMID 22401280
- LBP: DoRothEA-A, ExTRI, GEREDB, HTRI, NTNU curated; PMID 8668165
- FSCN1: ExTRI, NTNU curated; PMID 21937440
- EGFR: ExTRI, NTNU curated, TRRUST; PMID 18367518, 21590492, 23504318
- KLRK1: ExTRI, NTNU curated; PMID 24891320
- HSPA1B (heat shock protein family A (Hsp70) member 1B): SIGNOR; PMID 19754877
- MUC1: ExTRI, NTNU curated, TFactS, TRRUST; PMID 11084045, 17151127, 19578748, 21325207, 24491543
- POMC: ExTRI, NTNU curated, SIGNOR; PMID 10196143, 11104795, 12239103, 12639901, 12697721, 17023536, 19049975, 23370526
- PRKCB: ExTRI, NTNU curated (sign from the factor's usual mode); PMID 24550541
- CYP19A1: ExTRI, NTNU curated, TRRUST; PMID 15072557
- MT1A: ExTRI, NTNU curated; PMID 9705897
- ESR1: DoRothEA-A, HTRI (sign from the factor's usual mode); PMID 21546410
- TWIST2: TRRUST (sign from the factor's usual mode); PMID 17909010
- PTPN13 (protein tyrosine phosphatase non-receptor type 13): ExTRI, NTNU curated, TRRUST (sign from the factor's usual mode); PMID 15870198, 24191246
- RGCC: GEREDB; PMID 15932515
- SLC2A2: GEREDB (sign from the factor's usual mode); PMID 15194489, 19006119
- DEPP1: ExTRI (sign from the factor's usual mode); PMID 16709597
- HSPB1: GEREDB, TRRUST; PMID 14715258, 16527988
- IL17A (interleukin 17A): CytReg, ExTRI, NTNU curated; PMID 16698929, 17363300, 19265112, 20493732, 21151104, 21949021, 22665476, 24412612
- MMP2: ExTRI, GEREDB, NTNU curated, TRRUST; PMID 15116091, 16540670, 17533737, 19082717, 19284568, 20069389, 20482858, 20939432, 24287565
- GAST: TRRUST; PMID 20568281, 20949125
- PFN1: ExTRI, GEREDB, NTNU curated (sign from the factor's usual mode); PMID 18230613
- NR2C2: TRRUST (sign from the factor's usual mode); PMID 15764709
- CEBPA: GEREDB; PMID 10486586, 15664994
- IL22: CytReg; PMID 24412612
- STK11: TRRUST (sign from the factor's usual mode); PMID 24913037
- CDKN1A: ExTRI, NTNU curated, TRRUST; PMID 10023678, 11114718, 11773079, 12438313, 15063116, 15286705, 16923815, 18320073, 19329556, 19372587, 20654581, 21184768 and 3 more
- PRKCG: ExTRI (sign from the factor's usual mode); PMID 22120521
- HSP90AB1: ExTRI, NTNU curated; PMID 10447736
- SBNO2: GEREDB; PMID 18025162
- RNLS: DoRothEA-A; PMID 25295465
- TFF3: GEREDB; PMID 15579435, 20229017
- hsa-miR-155-5p: ExTRI (sign from the factor's usual mode); PMID 23676217, 23750211
- HP: ExTRI, NTNU curated, TFactS, TRRUST; PMID 10445852, 11331273, 12153141, 17645497, 20155810, 21224490, 9169415
- PLA2G2A: GEREDB (sign from the factor's usual mode); PMID 10811652
- PTK6: ExTRI (sign from the factor's usual mode); PMID 16568091
- BRCA1: GEREDB (sign from the factor's usual mode); PMID 11163768
- SLPI: NTNU curated, TFactS; PMID 16293640, 20039267
- SLC9A3: ExTRI, GEREDB, NTNU curated; PMID 17276988, 19064501
- IL11: TRRUST (sign from the factor's usual mode); PMID 23224145
- NOTCH1 (notch receptor 1): GEREDB; PMID 17664044
- KDM6B: ExTRI, NTNU curated, Pavlidis2021 (sign from the factor's usual mode); PMID 24097101, 28384648
- PIM3: GEREDB; PMID 17717068
- IL2: TRRUST; PMID 18550668
- CCL8: GEREDB; PMID 18981157
- PRKAA1: ExTRI (sign from the factor's usual mode); PMID 21609394
- MAFB: IntAct (sign from the factor's usual mode); PMID 24472656
- CCR5 (C-C motif chemokine receptor 5): GEREDB (sign from the factor's usual mode); PMID 12913253
- S100A9: ExTRI, IntAct, NTNU curated, Pavlidis2021, SIGNOR; PMID 18809714, 22962574, 24747959
- VEGFA: DoRothEA-A, ExTRI, GEREDB, HTRI, NTNU curated, SIGNOR, TFactS, TRRUST; PMID 10744750, 11744720, 11960372, 11960378, 12545153, 12824281, 15665043, 15688401, 15735682, 16007214, 16540670, 16899623 and 35 more
- ABCB1: ExTRI, NTNU curated; PMID 21677772, 23911788
- EME1: ExTRI, NTNU curated; PMID 18245483, 20516069
- CD46: ExTRI, NTNU curated, SIGNOR, TRRUST; PMID 17699108
- SFRP4: GEREDB (sign from the factor's usual mode); PMID 12974383
- RHOH: Pavlidis2021; PMID 30209389
- MAPK3: ExTRI (sign from the factor's usual mode); PMID 11350938
- CSRP1: TRRUST; PMID 18292576, 8621622
- MYD88 (MYD88 innate immune signal transduction adaptor): TFactS, TRRUST; PMID 12244150, 7567467
- BAX: GEREDB (sign from the factor's usual mode); PMID 17089128, 20422978
- IFNAR1: TRRUST; PMID 18550668
- IL17F: CytReg; PMID 16698929, 20493732, 24412612, 26750311
- FZD1: GEREDB; PMID 20868760
- BACE1: ExTRI, NTNU curated (sign from the factor's usual mode); PMID 18341989
- S100A11: ExTRI, NTNU curated, TRRUST; PMID 24376686
- OPRM1: ExTRI, NTNU curated, TRRUST; PMID 15448191, 18284609
- HK2: ExTRI, NTNU curated; PMID 22354042
- CXCR2: ExTRI, GEREDB, NTNU curated; PMID 20185584, 23024284
- WWTR1 (WW domain containing transcription regulator 1): Pavlidis2021 (sign from the factor's usual mode); PMID 23295773
- AKAP12: ExTRI, NTNU curated, TRRUST; PMID 22584896
- SECTM1: ExTRI, NTNU curated (sign from the factor's usual mode); PMID 21749909
- DDAH1: ExTRI, NTNU curated; PMID 20603107, 23284999
- ACTG2: GEREDB; PMID 17189973, 19640900
- SHH: TRRUST; PMID 22554932
- ZFP36: GEREDB, NTNU curated, TRRUST; PMID 19542371, 21606497, 22865915
- BIRC5: DoRothEA-A, ExTRI, HTRI, NTNU curated, SIGNOR, TFactS, TRRUST; PMID 12393476, 15077160, 15184887, 15469392, 16397018, 16651438, 17533050, 17880940, 17932422, 18242580, 19284568, 19880237 and 5 more
- PDGFB: ExTRI (sign from the factor's usual mode); PMID 7876144, 8662928
- RPAP1: GEREDB (sign from the factor's usual mode); PMID 19378012
- PLPP3: TFactS; PMID 16293640
- IL12A: CytReg, ExTRI, GEREDB, NTNU curated (sign from the factor's usual mode); PMID 19185846
- RORC: GEREDB; PMID 20149460
- RASA1: ExTRI (sign from the factor's usual mode); PMID 15284113
- MET: GEREDB (sign from the factor's usual mode); PMID 17510282
- KLF4: GEREDB; PMID 19951688
- RC3H1: ExTRI, NTNU curated; PMID 25062971
- CLU: ExTRI, NTNU curated; PMID 24491388
- NPY: ExTRI, NTNU curated; PMID 12590942
- SAA1: ExTRI, NTNU curated, TFactS, TRRUST; PMID 14733913, 16236134, 23391827
- IGFBP1: ExTRI, NTNU curated; PMID 11134330
- ENO2: GEREDB; PMID 10639189
- SPMAP2: ExTRI (sign from the factor's usual mode); PMID 10918585
- IL5: CytReg; PMID 21398617
- XAF1: GEREDB (sign from the factor's usual mode); PMID 18192275
- VEGFB: TRRUST (sign from the factor's usual mode); PMID 16899623, 21731766
- PIM1: ExTRI, GEREDB, NTNU curated, TRRUST; PMID 10068671, 17717068, 18426800, 22273698
- CDH1: TRRUST (sign from the factor's usual mode); PMID 18320073, 22205702
- IL6ST: TFactS; PMID 9169475
- CD9: GEREDB; PMID 11950938
- CX3CL1: CytReg; PMID 25040843
- PRF1: ExTRI, NTNU curated, TFactS; PMID 10072525
- CEBPD: ExTRI, NTNU curated, SIGNOR, TFactS; PMID 10867011, 15389878, 15486993, 15930175, 16293640, 17471507, 24011072, 25787076, 9163525, 9528783
- ESR2 (estrogen receptor 2): ExTRI, NTNU curated, Pavlidis2021, TRRUST; PMID 21546410, 23295773
- PPARA: ExTRI, NTNU curated, TRRUST; PMID 24242046
- F2R: TRRUST; PMID 23504318
- EED: GEREDB, NTNU curated; PMID 18201968
- CDKN1B: ExTRI, NTNU curated, TRRUST; PMID 10918585, 11920194, 18320073
- CYBB: GEREDB (sign from the factor's usual mode); PMID 19380816
- GATA4: GEREDB (sign from the factor's usual mode); PMID 20522556
- NT5E: ExTRI, NTNU curated; PMID 22406269
- TERF1: ExTRI (sign from the factor's usual mode); PMID 24042128
- SAMHD1: ExTRI (sign from the factor's usual mode); PMID 20510882
- TCF7L2: Pavlidis2021 (sign from the factor's usual mode); PMID 23295773
- CTTN (cortactin): ExTRI, NTNU curated (sign from the factor's usual mode); PMID 19684620
- NOX5: TRRUST; PMID 22348975
- TSPO (translocator protein): GEREDB (sign from the factor's usual mode); PMID 20600583
- NR0B1: ExTRI, GEREDB, NTNU curated, Pavlidis2021; PMID 18471437
- CSN2: ExTRI, NTNU curated (sign from the factor's usual mode); PMID 7519723, 9195960
- PRKCQ: ExTRI (sign from the factor's usual mode); PMID 22586032
- NOS2: ExTRI, GEREDB, NTNU curated; PMID 12057007, 14978160, 17438334, 19403642, 20510882, 22674257, 23590833
- PSMB5: TRRUST; PMID 24627483
- CCL20: CytReg, ExTRI, NTNU curated; PMID 22319003
- LIN28A (lin-28 RNA binding posttranscriptional regulator A): ExTRI, NTNU curated; PMID 23318420
- FGA (fibrinogen alpha chain): TFactS; PMID 16524883
- APP: GEREDB (sign from the factor's usual mode); PMID 19289507
- CDKN2D: ExTRI, NTNU curated, TFactS; PMID 10779764
- MMP14: ExTRI, NTNU curated, TRRUST; PMID 14673954
- CXCR6: ExTRI, NTNU curated (sign from the factor's usual mode); PMID 23142594
- PTTG1: ExTRI, NTNU curated; PMID 23416975
- POU2F1 (POU class 2 homeobox 1): ExTRI, NTNU curated, TRRUST (sign from the factor's usual mode); PMID 23172665
- CCL2: CytReg, ExTRI, GEREDB, GOA, NTNU curated, TFactS, TRRUST; PMID 12488502, 17710228, 19404962, 19736311, 19741199, 20493732, 24429361
- EGR1: Pavlidis2021; PMID 25012664
- CCL11 (C-C motif chemokine ligand 11): CytReg, ExTRI, NTNU curated, TRRUST; PMID 15753898, 19265112, 20169197
- HAS2 (hyaluronan synthase 2): ExTRI, NTNU curated; PMID 24847057
- TRH: DoRothEA-A, ExTRI, NTNU curated, TFactS, TRRUST (sign from the factor's usual mode); PMID 11134186, 14764629, 14764630
- C4BPB: GEREDB; PMID 18752574
- DIRAS3: ExTRI, NTNU curated, TRRUST (sign from the factor's usual mode); PMID 23604529
- IL7: GEREDB; PMID 16717113
- HSPA4 (heat shock protein family A (Hsp70) member 4): ExTRI, NTNU curated, TRRUST; PMID 10440232, 19754877, 22069317, 25088258, 9880553
- HSP90AA2P (heat shock protein 90 alpha family class A member 2, pseudogene): ExTRI (sign from the factor's usual mode); PMID 17427945
- CCL5: CytReg, GEREDB; PMID 17510282, 20038813
- SOD2: ExTRI, NTNU curated; PMID 19474327, 21940958
- ICAM1 (intercellular adhesion molecule 1): ExTRI, GEREDB, NTNU curated, TRRUST; PMID 10830295, 15860735, 18616672, 19741199, 20680966, 21354136, 23178493, 23690481, 8675499
- TGFB1: CytReg, ExTRI, GEREDB, IntAct, NTNU curated, SIGNOR, TRRUST; PMID 11114305, 16474852, 16606674, 19797626, 20939432, 20962578, 22378047, 23437118, 24315995, 24504366, 25740948
- MMP9: ExTRI, NTNU curated, TRRUST (sign from the factor's usual mode); PMID 17572495, 20067773
- GAP43: SIGNOR; PMID 26865625
- LCN2: GEREDB (sign from the factor's usual mode); PMID 15730854
- GFAP: ExTRI, NTNU curated, TFactS, TRRUST; PMID 10737606, 11740937, 14754894, 15816866, 17161614, 19609931, 20460434, 21833841
- SALL4: ExTRI, NTNU curated, SIGNOR, TRRUST; PMID 19151334
- CXCL9: CytReg; PMID 9680354
- STK35: Pavlidis2021; PMID 29414823
- RALGDS: GEREDB (sign from the factor's usual mode); PMID 11432872
- PCDH8: ExTRI (sign from the factor's usual mode); PMID 15143062, 17726017
- ETV3: GEREDB; PMID 18025162
- TLR4: GEREDB (sign from the factor's usual mode); PMID 20976181
- IDE: TFactS; PMID 16293640
- IL21: CytReg, ExTRI, NTNU curated, TFactS, TRRUST; PMID 15178704, 17884812, 18209077, 20493732, 26170288
- TPX2: Pavlidis2021; PMID 25401333
- ADIPOQ: ExTRI, NTNU curated (sign from the factor's usual mode); PMID 23255598
- ITGB2: GEREDB (sign from the factor's usual mode); PMID 10858439
- TRIM28: ExTRI (sign from the factor's usual mode); PMID 21810609
- SOCS5: ExTRI (sign from the factor's usual mode); PMID 24619648
- EPAS1: TRRUST (sign from the factor's usual mode); PMID 23991099
- STMN1: ExTRI (sign from the factor's usual mode); PMID 16835434
- A2M: ExTRI, NTNU curated, TFactS, TRRUST; PMID 11319221, 11438543, 11466367, 16959875, 17487688, 7509445, 7519723, 7592638, 7876144, 8964411, 9266835, 9722518
- CLCN3: TFactS; PMID 16293640
- CIITA: ExTRI, NTNU curated; PMID 12847226
- LGR4: ExTRI, NTNU curated; PMID 24455684
- AATF: ExTRI (sign from the factor's usual mode); PMID 19911006
- MUC5B: TRRUST (sign from the factor's usual mode); PMID 15485908
- ECE1: ExTRI, GEREDB, NTNU curated; PMID 11864780
- MASP2: ExTRI, GEREDB, NTNU curated; PMID 17971300
